YHR212W-A (SGD:S000028650)
Organism: Saccharomyces cerevisiae S288C
Type: Gene Ontology causal activity model

Annotated activities:
- YHR212W-A has no recorded biological process [no data found: GO_REF:0000015]
- YHR212W-A has no recorded molecular function [no data found: GO_REF:0000015]
Other statements:
- YHR212W-A (located in endoplasmic reticulum) [high throughput direct assay: PMID 26928762]